Pathway figure: Model showing the mechanism of Beta-hydroxybutyrate utilization and glucose conservation in the heart and brain during hibernation
Paper: Adaptive mechanisms regulate preferred utilization of ketones in the heart and brain of a hibernating mammal during arousal from torpor. Matthew T. Andrews, et al. Am J Physiol Regul Integr Comp Physiol. 2009 Feb;296(2):R383-R393. PMC2643978, F9
Candidate Homo sapiens genes, from OCR of the figure and alias matching: PDK4, MCTS1, OXCT1

Caption: Model showing the mechanism of β-hydroxybutyrate utilization and glucose conservation in the heart and brain during hibernation. Long solid lines with arrowheads indicate active metabolic pathways, dashed lines with arrowheads indicate pathways with reduced activity, and a solid block across a line indicates pathway stoppage. Short vertical arrows pointing up indicate an increase in concentration or activity. Short vertical arrows pointing down indicate a decrease in concentration or activity. BHB, beta-hydroxybutyrate; MCT1, monocarboxylic acid transporter 1; PDK4, pyruvate dehydrogenase kinase 4; SCOT, succinyl CoA transferase; TCA cycle, tricarboxylic acid cycle.
